# type II restriction enzyme
KEGG ortholog K01155
EC: 3.1.21.4

## Functional classification
  KEGG Orthology (KO) > Brite Hierarchies > Protein families: signaling and cellular processes > Prokaryotic defense system
  Enzymes > 3. Hydrolases > 3.1  Acting on ester bonds > 3.1.21  Endodeoxyribonucleases producing 5'-phosphomonoesters > 3.1.21.4  type II site-specific deoxyribonuclease
  Prokaryotic defense system > Restriction and modification system (R-M system) > Type II R-M system > Restriction endonucleases

## Cross-references
  GO: 0009036

## References
  Lacks SA et al. Genetic basis of the complementary DpnI and DpnII restriction systems of S. pneumoniae: an intercellular cassette mechanism. Cell 46:993-1000 (1986) PMID:3019562
